Organism: Bordetella bronchiseptica (strain ATCC BAA-588 / NCTC 13252 / RB50) (Alcaligenes bronchisepticus)

Sub-pathway: L-tryptophan from chorismate
Step 2 of 5: Anthranilate phosphoribosyltransferase, gene trpD (BB4628), UniProt Q7WEK7, EC 2.4.2.18
  N-(5-phospho-beta-D-ribosyl)anthranilate + diphosphate = 5-phospho-alpha-D-ribose 1-diphosphate + anthranilate [RHEA:11768]
  Cofactors: Mg(2+)
  Evidence for the pathway: by sequence model
Step 3 of 5: N-(5'-phosphoribosyl)anthranilate isomerase, gene trpF (BB2139), UniProt Q7WKG8, EC 5.3.1.24
  N-(5-phospho-beta-D-ribosyl)anthranilate = 1-(2-carboxyphenylamino)-1-deoxy-D-ribulose 5-phosphate [RHEA:21540]
  Evidence for the pathway: by sequence model
Step 4 of 5: Indole-3-glycerol phosphate synthase, gene trpC (BB4629), UniProt Q7WEK6, EC 4.1.1.48
  1-(2-carboxyphenylamino)-1-deoxy-D-ribulose 5-phosphate + H(+) = (1S,2R)-1-C-(indol-3-yl)glycerol 3-phosphate + CO2 + H2O [RHEA:23476]
  Evidence for the pathway: by sequence model
Step 5 of 5: Tryptophan synthase alpha chain, gene trpA (BB3773), UniProt Q7WD05, EC 4.2.1.20
  (1S,2R)-1-C-(indol-3-yl)glycerol 3-phosphate + L-serine = D-glyceraldehyde 3-phosphate + L-tryptophan + H2O [RHEA:10532]
  Evidence for the pathway: by sequence model
Step 5 of 5: Tryptophan synthase beta chain, gene trpB (BB3774), UniProt Q7WD04, EC 4.2.1.20
  (1S,2R)-1-C-(indol-3-yl)glycerol 3-phosphate + L-serine = D-glyceraldehyde 3-phosphate + L-tryptophan + H2O [RHEA:10532]
  Cofactors: pyridoxal 5'-phosphate
  Evidence for the pathway: by sequence model

Pathway: L-tryptophan biosynthesis (amino-acid biosynthesis) in Bordetella bronchiseptica (strain ATCC BAA-588 / NCTC 13252 / RB50) (Alcaligenes bronchisepticus).
